Organism: Mus musculus
Source: PhosphoSitePlus regulatory sites

Modified sites with a known effect (1):
- S381 phosphorylation: NELKKKAsLF_____ | domain VHP | function: molecular association, regulation; protein conformation | note: headpiece domain of dematin-S381E strongly interacts with the core domain | PMID 27073223

Protein: Epb4.9 (dematin actin binding protein)
Protein type: Actin-binding; Motility/polarity/chemotaxis; Tumor suppressor
UniProt: Q9WV69-2
